Pulmonary inflammation leads to Chronic obstructive pulmonary disease
Key event relationship 2679, AOP-Wiki
Upstream event: Pulmonary inflammation
Downstream event: Chronic obstructive pulmonary disease

Part of:
- Adverse outcome pathway of PM-induced respiratory toxicity (AOP 452)